Kinase: GRK6 (G protein-coupled receptor kinase 6)
Species: Homo sapiens
Database: PhosphoSitePlus kinase-substrate dataset
Notation: residue and position, then seven residues on each side, with modifiable residues in lower case

Substrates (7):
- ADRB2 (adrenoceptor beta 2): S355 KAyGNGyssNGNtGE (in vivo and in vitro); S356 AyGNGyssNGNtGEQ (in vivo and in vitro)
- CXCR4 (C-X-C motif chemokine receptor 4): S339 GkrGGHssVstEsEs (in vivo, mouse kinase); S330 GssLkILskGkrGGH (in vivo, mouse kinase); S324 LtsVsRGssLkILsk (in vivo); S325 tsVsRGssLkILskG (in vivo)
- GRK6 (G protein-coupled receptor kinase 6): S484 VLDIEQFstVkGVEL (in vivo); T485 LDIEQFstVkGVELE (in vivo)
- IGF1R (insulin like growth factor 1 receptor): S1321 LPLPDRHsGHKAENG (in vivo)
- LTB4R (leukotriene B4 receptor): T308 VAKLLEGtGsEAsst (in vivo)
- NHERF1 (NHERF family PDZ scaffold protein 1): S290 PALVRsAssDtsEEL in EBP50_C (in vivo)
- OCLN (occludin): S471 LDDyREEsEEyMAAA in Occludin_ELL (in vitro)
